# Peptide(N-Glu, Asp, Cystine)
KEGG compound C03890

## Properties
* Formula: C15H23N4O10S2R

## Cross-references
* PubChem: 6623
* ChEBI: 8004
